SEED subsystem: CBSS-344610.3.peg.2335

Functional roles, each with the reactions it catalyses.

D-malic enzyme (EC 1.1.1.83)
  rxn00160: NAD + D-Malate <=> NADH + CO2 + Pyruvate
  rxn01285: H+ + Tartrate => CO2 + Glycerate
  rxn01847: NAD + meso-Tartrate <=> NADH + H+ + Oxaloglycolate
  rxn04143: NAD + Tartrate <=> NADH + H+ + Oxaloglycolate
Tartrate decarboxylase (EC 4.1.1.73)
  rxn00160: NAD + D-Malate <=> NADH + CO2 + Pyruvate
  rxn01285: H+ + Tartrate => CO2 + Glycerate
  rxn01847: NAD + meso-Tartrate <=> NADH + H+ + Oxaloglycolate
  rxn04143: NAD + Tartrate <=> NADH + H+ + Oxaloglycolate
3-isopropylmalate dehydrogenase (EC 1.1.1.85)
  rxn03062: NAD + 3-Isopropylmalate <=> NADH + H+ + 2-isopropyl-3-oxosuccinate
Choline-glycine betaine transporter
  rxn05579: H+ [outside] + BET [outside] <=> H+ [inside] + BET [inside]
  rxn05582: Glycine [outside] + H+ [outside] <=> Glycine [inside] + H+ [inside]
  rxn09692: H+ [outside] + Choline [outside] <=> H+ [inside] + Choline [inside]

Class: Clustering-based subsystems > Choline bitartrate degradation, putative